Paragonimiasis
KEGG disease H01093
Also called: Pulmonary distomatosis; Lung fluke disease; Benign endemic hemoptysis
Category: Parasitic infectious disease

Paragonimiasis (also known as lung fluke infection) is a food-borne parasitic disease caused by infection with trematodes belonging to the genus Paragonimus. Human infections occur by consuming freshwater crustaceans (second intermediate host) or wild boar meat (paratenic host). Paragonimiasis is generically insidious in its onset and mildly chronic in its course. The first report of an adult Paragonimus fluke obtained from humans dates back to 1879.

## Pathogens
  Paragonimus westermani
  Paragonimus kellicotti
  Paragonimus miyazakii
  Paragonimus skrjabini
  Paragonimus heterotremus
  Paragonimus hueitungensis
  Paragonimus uterobilateralis
  Paragonimus africanus
  Paragonimus mexicanus

## Parent group
  Foodborne trematodiasis

## Classification
  Human diseases in ICD-11 classification > 01 Certain infectious or parasitic diseases > Parasitic diseases > Helminthiases > Diseases due to trematodes > 1F85  Paragonimiasis
  Genome-based classification of infectious diseases > Parasitic infections (animals) > Infections caused by flat worms

## Comment
  First intermediate host: freshwater snails
  Second intermediate host: crustacean species

## Cross-references
  ICD-11: 1F85
  MeSH: D010237

## References
  Aka NA et al. Human paragonimiasis in Africa. Ann Afr Med 7:153-62 (2008) doi:10.4103/1596-3519.55660
  Procop GW. North American paragonimiasis (Caused by Paragonimus kellicotti) in the context of global paragonimiasis. Clin Microbiol Rev 22:415-46 (2009) doi:10.1128/CMR.00005-08
  Iwagami M et al. A molecular phylogeographic study based on DNA sequences from individual metacercariae of Paragonimus mexicanus from Guatemala and Ecuador. J Helminthol 77:33-8 (2003) doi:10.1079/JOH2002147
  Nagayasu E et al. Paragonimiasis in Japan: a twelve-year retrospective case review (2001-2012). Intern Med 54:179-86 (2015) doi:10.2169/internalmedicine.54.1733
  Liu Q et al. Paragonimiasis: an important food-borne zoonosis in China. Trends Parasitol 24:318-23 (2008) doi:10.1016/j.pt.2008.03.014
  Xu ZB. Studies on clinical manifestations, diagnosis and control of paragonimiasis in China. Southeast Asian J Trop Med Public Health 22 Suppl:345-8 (1991) PMID:1822923
  Keiser J and Utzinger J. Food-borne trematodiases. Clin Microbiol Rev 22:466-83 (2009) doi:10.1128/CMR.00012-09
